IFT27
Organism: Homo sapiens
Identifier: Q9BW83
Protein name: Intraflagellar transport protein 27 homolog

Regulation collected from pathway and interaction resources:
- Binding partners, no direction known: IFT25 [HINT, HPRD, HuRI, IntAct, SPIKE; PMID 27173435, 33961781, 35271311, 16189514, 25416956, 31515488, 32296183]

Intercellular roles and location: intracellular